meranzin hydrate
Rattus norvegicus, Comparative Toxicogenomics Database, MeSH C508408

Effects on cell and tissue processes:
- meranzin hydrate results in increased gastric motility, in Stomach (PMID 31614129)
- meranzin hydrate results in increased intestinal motility, in Intestines (PMID 31614129)
- [meranzin hydrate affects swimming behavior] which affects reactive oxygen species biosynthetic process, in Hippocampus (PMID 31614129)
- [[meranzin hydrate affects swimming behavior] which affects reactive oxygen species biosynthetic process] which affects the abundance of Reactive Oxygen Species, in Hippocampus (PMID 31614129)
- meranzin hydrate affects swimming behavior (PMID 31614129)
- [meranzin hydrate affects swimming behavior] which affects the abundance of Malondialdehyde (PMID 31614129)
- [meranzin hydrate affects swimming behavior] which affects the abundance of Reactive Oxygen Species (PMID 31614129)
- [meranzin hydrate affects swimming behavior] which affects the expression of IL1B protein (PMID 31614129)
- [meranzin hydrate affects swimming behavior] which affects the expression of IL6 protein (PMID 31614129)
- [meranzin hydrate affects swimming behavior] which affects the expression of TNF protein (PMID 31614129)
